eslicarbazepine acetate
Rattus norvegicus, Comparative Toxicogenomics Database, MeSH C416835

Effects on cell and tissue processes:
- eslicarbazepine acetate results in decreased excitatory postsynaptic potential, in Hippocampus (PMID 12076316)
